Pathway figure: NEMO Peptide Inhibits the Growth of Pancreatic Ductal Adenocarcinoma by Blocking NFKB Activation
Paper: NEMO Peptide Inhibits the Growth of Pancreatic Ductal Adenocarcinoma by Blocking NF-κB Activation. Zhuonan Zhuang, et al. Cancer Lett. 2017 Dec 28;411:44-56. PMC6415976, F9
Possible Homo sapiens genes, matched automatically to the figure's text: IKBKG, IL1A, MAP3K7, NR2C2, TAB1, TAB2, TAB3, CHUK, IKBKB, IKBKE, TBK1, NFKBIA, NFKBIB, RELA, SYT1, GORASP1, WNK1, CD40, ARHGEF7, ASCC1, H3P40, NFKB1

Caption: The NEMO-binding domain peptide (NBDP) of IKK was found to inhibit NF-κB activation in cancer cells. Mechanistic investigations showed that NBDP effectively competed with IKKγ for binding to IKKs and thus inhibited IKK/IκB/NF-kB pathway activation in PDAC.
